A biochemical reaction

## Equation
2-Alkylmalic acid <=> 3-Alkylmalic acid

## Compounds
* 2-Alkylmalic acid (C17263, C4H5O5R)
* 3-Alkylmalic acid (C17264, C4H5O5R)

## Substrate-product pairs
* 2-Alkylmalic acid / 3-Alkylmalic acid (RC02341)

This reaction is 2-alkylmalate hydroxymutase.
KEGG reaction R08681

## Enzymes
* (EC 5.4.4.-)

## Comment
* a part of chain-elongation cycle (see R08792)
* possibly two-step reaction (similar to ec 4.2.1.33, R03968+R04001)
* general reaction (see R08620, R08624, R08628, R08634, R08641 and R08645)
